# GRM2-HTR2A complex

Organism: Homo sapiens
Source: CORUM
Cell line: brain cortex (postmortem), HEK293 cells
Purification: anti bait coimmunoprecipitation; bioluminescence resonance energy transfer; fluorescent resonance energy transfer
Reference: PMID 18297054

The results are consistent with the hypothesis that the 2AR-mGluR2 complex integrates serotonin and glutamate signaling to regulate the sensory gating functions of the cortex, a process that is disrupted in psychosis (PMID: 18297054). mGlu2R and 5HT2AR have been shown to colocalize and interact with each other in mouse and human frontal cortex. Although mGlu2R is coupled to Gi/o proteins and 5HT2AR to Gq/11, it has been shown that acting through the mGlu2R–5HT2AR heterocomplex, both 5HT and glutamatergic ligands modulate Gq/11- and Gi/o-dependent signaling. The pathophysiological role of the heterocomplex has been mainly studied in relation to psychosis and schizophrenia, where altered signaling through this heteromer has been observed. Observations in mice and cultured cells suggest that the mGluR2–5HT2AR complex, and not 5HT2AR alone, is the molecular target responsible for the actions of hallucinogenic drugs such as lysergic acid diethylamide (LSD) and that activation of mGlu2R abolishes hallucinogen-specific signaling and behavioral responses (PMID: 33192330).

Subunits (2):
- GRM2 (glutamate metabotropic receptor 2): Metabotropic glutamate receptor 2
- HTR2A (5-hydroxytryptamine receptor 2A): 5-hydroxytryptamine receptor 2A

Synonyms: 2AR-mGluR2 complex
Functions: G protein-coupled receptor signaling pathway; serotonin receptor signaling pathway; glutamate receptor signaling pathway; response to antipsychotic drug
Disease: The receptor densities in cortical membranes from untreated schizophrenic subjects were significantly altered, showing increased serotonin 5-HT2A receptor (2AR) levels and decreased metabotropic glutamate receptor 2 (mGluR2) levels. The increased 2AR and decreased mGluR2 found in the brain in schizophrenia may predispose to a hallucinogenic pattern of signaling. The 2AR-mGluR2 complex is involved in psychosis (PMID: 18297054).
Drugs: The finding that the metabotropic glutamate receptor 2 (mGluR2) modulates the coupling of the serotonin 5-HT2A receptor (2AR) to Gi indicated that this complex might be important for hallucinogen signaling. The results of this study suggest that LY379268 acts at the 2AR-mGluR2 complex to reduce the hallucinogen-specific Gi/o signaling and behavior. The studies in mouse show that activation of the mGluR2 component of the 2AR–mGluR2 complex eliminates the hallucinogen-specific component of the signaling responses to LSD-like drugs (PMID: 18297054).
